ModelSEED biochemistry: compounds

7-N-[(5S)-5-amino-5-carboxypentyl]formamidino-7-deazaguanosine 5'-monophosphate residue (cpd38672): formula C18H26N7O9PR2, charge 0; SMILES *O[C@H]1[C@@H](O)[C@H](n2cc(C(=[NH2+])NCCCC[C@H]([NH3+])C(=O)[O-])c3c(=O)[nH]c(N)nc32)O[C@@H]1COP(*)(=O)[O-]; ChEBI 145542
viteagnusin D (cpd38673): formula C20H36O2, charge 0; SMILES C=CC(C)(O)CC[C@@]1(O)[C@H](C)CC[C@H]2C(C)(C)CCC[C@@]21C; InChIKey QNIUYBRZAVVKNV-NJNUCJBSSA-N; synonyms (+)-vkiteagnusin D; (1R,2R,4aS,8aS)-1-(3-hydroxy-3-methylpent-4-en-1-yl)-2,5,5,8a-tetramethyldecahydronaphthalen-1-ol; ChEBI 145543; reaction: H2O + peregrinol diphosphate => PPi + viteagnusin D (rxn55208)
labd-13(16),14-diene-9-ol (cpd38674): formula C20H34O, charge 0; SMILES C=CC(=C)CC[C@@]1(O)[C@H](C)CC[C@H]2C(C)(C)CCC[C@@]21C; InChIKey PDMYSSCHAFCEEN-LCLWPZTBSA-N; synonyms (1R,2R,4aS,8aS)-2,5,5,8a-tetramethyl-1-(3-methylenepent-4-en-1-yl)decahydronaphthalen-1-ol; ChEBI 145549; reaction: peregrinol diphosphate => PPi + labd-13(16),14-diene-9-ol (rxn55209)
peregrinol (cpd38675): formula C20H36O2, charge 0; SMILES C/C(=C\CO)CC[C@@]1(O)[C@H](C)CC[C@H]2C(C)(C)CCC[C@@]21C; InChIKey XFADQGUJWIMYJI-UEHSRLBXSA-N; synonyms (1R,2R,4aS,8aS)-1-[(3E)-5-hydroxy-3-methylpent-3-en-1-yl]-2,5,5,8a-tetramethyldecahydronaphthalen-1-ol; ChEBI 145550; reaction: O2 + peregrinol + reduced [NADPH--hemoprotein reductase] <=> H2O + H+ + labd-13Z-ene-9,15,16-triol + oxidized [NADPH--hemoprotein reductase] (rxn55211)
labd-13Z-ene-9,15,16-triol (cpd38676): formula C20H36O3, charge 0; SMILES C[C@@H]1CC[C@H]2C(C)(C)CCC[C@]2(C)[C@@]1(O)CC/C(=C/CO)CO; InChIKey NNDLUXBYTPAACV-VFRSJJQYSA-N; synonyms (2Z)-2-{2-[(1R,2R,4aS,8aS)-1-hydroxy-2,5,5,8a-tetramethyldecahydronaphthalen-1-yl]ethyl}but-2-ene-1,4-diol; ChEBI 145552; reaction: O2 + peregrinol + reduced [NADPH--hemoprotein reductase] <=> H2O + H+ + labd-13Z-ene-9,15,16-triol + oxidized [NADPH--hemoprotein reductase] (rxn55211)
syn-isopimara-7,15-diene (cpd38677): formula C20H32, charge 0; SMILES C=C[C@@]1(C)CC[C@@H]2C(=CC[C@H]3C(C)(C)CCC[C@]23C)C1; InChIKey VCOVNILQQQZROK-LCLWPZTBSA-N; synonyms 9beta,13alpha-pimara-7,15-diene; ChEBI 145566; reaction: syn-Copalyl diphosphate => PPi + syn-isopimara-7,15-diene (rxn55210)
thymidine(6-4)thymidine residue (cpd38678): formula C20H24N4O14P2R2, charge -2; SMILES *O[C@H]1C[C@H]2O[C@@H]1COP(=O)([O-])O[C@H]1C[C@@H](O[C@@H]1COP(*)(=O)[O-])N1C(=O)NC(=O)[C@](C)(O)[C@@H]1c1nc(=O)n2cc1C; ChEBI 145571
thymidine(6-4)cytidine residue (cpd38679): formula C19H23N5O13P2R2, charge -2; SMILES *O[C@H]1C[C@H]2O[C@@H]1COP(=O)([O-])O[C@H]1C[C@@H](O[C@@H]1COP(*)(=O)[O-])N1C(=O)NC(=O)[C@](C)(N)[C@@H]1c1ccn2c(=O)n1; ChEBI 145572
cytidine(6-4)cytidine residue (cpd38680): formula C18H23N6O12P2R2, charge -1; SMILES *O[C@H]1C[C@H]2O[C@@H]1COP(=O)([O-])O[C@H]1C[C@@H](O[C@@H]1COP(*)(=O)[O-])N1C(=O)N=C(N)[C@H]([NH3+])[C@@H]1c1ccn2c(=O)n1; ChEBI 145573
cytidine(6-4)thymidine residue (cpd38681): formula C19H23N5O13P2R2, charge -2; SMILES *O[C@H]1C[C@H]2O[C@@H]1COP(=O)([O-])O[C@H]1C[C@@H](O[C@@H]1COP(*)(=O)[O-])N1C(=O)N=C(N)[C@H](O)[C@@H]1c1nc(=O)n2cc1C; ChEBI 145574
thymidine-cytidine dinucleotide residue (cpd38682): formula C19H23N5O13P2R2, charge -2; SMILES *O[C@H]1C[C@H](n2ccc(N)nc2=O)O[C@@H]1COP(=O)([O-])O[C@H]1C[C@H](n2cc(C)c(=O)[nH]c2=O)O[C@@H]1COP(*)(=O)[O-]; ChEBI 145647
cytidine-thymidine dinucleotide residue (cpd38683): formula C19H23N5O13P2R2, charge -2; SMILES *O[C@H]1C[C@H](n2cc(C)c(=O)[nH]c2=O)O[C@@H]1COP(=O)([O-])O[C@H]1C[C@H](n2ccc(N)nc2=O)O[C@@H]1COP(*)(=O)[O-]; ChEBI 145648
cytidine dimer residue (cpd38684): formula C18H22N6O12P2R2, charge -2; SMILES *O[C@H]1C[C@H](n2ccc(N)nc2=O)O[C@@H]1COP(=O)([O-])O[C@H]1C[C@H](n2ccc(N)nc2=O)O[C@@H]1COP(*)(=O)[O-]; ChEBI 145649
adenosine 3'-diphosphate,5'-diphosphate (cpd38692): formula C10H12N5O16P4, charge -5; SMILES Nc1ncnc2c1ncn2[C@@H]1O[C@H](COP(=O)([O-])OP(=O)([O-])O)[C@@H](OP(=O)([O-])OP(=O)([O-])[O-])[C@H]1O; InChIKey DWZMGWMGGHNJLF-KQYNXXCUSA-I; synonyms ppApp; ChEBI 145676; reaction: ATP + ADP <=> AMP + adenosine 3'-diphosphate,5'-diphosphate (rxn55240)
(+)-malbrancheamide C (cpd38695): formula C21H24BrN3O, charge 0; SMILES CC1(C)c2[nH]c3cc(Br)ccc3c2C[C@@]23CN4CCC[C@]4(C[C@@H]12)C(=O)N3; InChIKey LMABZAWQQDGLLN-DQLDELGASA-N; MetaCyc CPD-25418; ChEBI 145679; reaction: FAD + H+ + HBr + (+)-premalbrancheamide <=> FADH2 + (+)-malbrancheamide C (rxn55242)
(+)-isomalbrancheamide C (cpd38696): formula C21H24BrN3O, charge 0; SMILES CC1(C)c2[nH]c3ccc(Br)cc3c2C[C@@]23CN4CCC[C@]4(C[C@@H]12)C(=O)N3; InChIKey NPJZWUULBVDKRA-DQLDELGASA-N; MetaCyc CPD-25412; ChEBI 145680; reaction: FAD + H+ + HBr + (+)-premalbrancheamide <=> FADH2 + (+)-isomalbrancheamide C (rxn55314)
1,3,3'-tri-O-methyl-4alpha-mannobiose (cpd38700): formula C15H28O11, charge 0; SMILES CO[C@H]1O[C@H](CO)[C@@H](O[C@@H]2O[C@H](CO)[C@@H](O)[C@H](OC)[C@@H]2O)[C@H](OC)[C@@H]1O; InChIKey GJVGVCRJQPOURF-AAYHEAFJSA-N; ChEBI 145746; reaction: S-Adenosyl-L-methionine + 3,3'-di-O-methyl-4alpha-mannobiose <=> S-Adenosyl-homocysteine + H+ + 1,3,3'-tri-O-methyl-4alpha-mannobiose (rxn55253)
2-glutaroyl-sn-glycero-3-phosphocholine (cpd38702): formula C13H25NO9P, charge -1; SMILES C[N+](C)(C)CCOP(=O)([O-])OC[C@@H](CO)OC(=O)CCCC(=O)[O-]; InChIKey MIHNUFMBTFWYCS-LLVKDONJSA-M; ChEBI 145781; reaction: H2O + 1-hexadecanoyl-2-glutaroyl-sn-glycero-3-phosphocholine => H+ + Palmitate + 2-glutaroyl-sn-glycero-3-phosphocholine (rxn55264)
2-(5-oxopentanoyl)-sn-glycero-3-phosphocholine (cpd38703): formula C13H26NO8P, charge 0; SMILES C[N+](C)(C)CCOP(=O)([O-])OC[C@@H](CO)OC(=O)CCCC=O; InChIKey XSDCTKAQCWOPEH-GFCCVEGCSA-N; ChEBI 145782; reaction: H2O + 1-hexadecanoyl-2-(5-oxopentanoyl)-sn-glycero-3-phosphocholine => H+ + Palmitate + 2-(5-oxopentanoyl)-sn-glycero-3-phosphocholine (rxn55265)
2-(9-oxononanoyl)-sn-glycero-3-phosphocholine (cpd38704): formula C17H34NO8P, charge 0; SMILES C[N+](C)(C)CCOP(=O)([O-])OC[C@@H](CO)OC(=O)CCCCCCCC=O; InChIKey ZOTBEPCAAHROHR-MRXNPFEDSA-N; ChEBI 145783; reaction: H2O + 1-hexadecanoyl-2-(9-oxononanoyl)-sn-glycero-3-phosphocholine => H+ + Palmitate + 2-(9-oxononanoyl)-sn-glycero-3-phosphocholine (rxn55266)
dihydroouabagenin (cpd38705): formula C23H36O8, charge 0; SMILES C[C@]12C[C@@H](O)[C@H]3[C@@H](CC[C@]4(O)C[C@@H](O)C[C@@H](O)[C@]34CO)[C@@]1(O)CC[C@@H]2C1COC(=O)C1; InChIKey GPAJSFBFHYEBLX-HVZYHUFESA-N; ChEBI 145789; reaction: 3 H+ + ouabagenin + 2 Fe(II)-[cytochrome c] <=> dihydroouabagenin + 2 Fe(III)-[cytochrome c] (rxn55279)
2-hydroxymelatonin (cpd38706): formula C13H16N2O3, charge 0; SMILES COc1ccc2[nH]c(O)c(CCNC(C)=O)c2c1; InChIKey CIEAUFSGHUWAMC-UHFFFAOYSA-N; synonyms 2-OHMT; N-[2-(2-hydroxy-5-methoxy-1H-indol-3-yl)ethyl]acetamide; ChEBI 145792; reaction: O2 + 2-Oxoglutarate + Melatonin => CO2 + Succinate + 2-hydroxymelatonin (rxn55271)
digoxin (cpd38707): formula C41H64O14, charge 0; SMILES C[C@H]1O[C@@H](O[C@H]2[C@@H](O)C[C@H](O[C@H]3[C@@H](O)C[C@H](O[C@H]4CC[C@@]5(C)[C@H](CC[C@@H]6[C@@H]5C[C@@H](O)[C@]5(C)[C@@H](C7=COC(=O)C7)CC[C@]65O)C4)O[C@@H]3C)O[C@@H]2C)C[C@H](O)[C@@H]1O; InChIKey BJJUOMKTZJYBIB-PUGKRICDSA-N; synonyms 12beta,14-dihydroxy-17beta-(5-oxo-2,5-dihydrofuran-2-id-3-yl)-5beta,14beta-androstan-3beta-yl 2,6-dideoxy-beta-D-ribo-hexopyranosyl-(1->4)-2,6-dideoxy-beta-D-ribo-hexopyranosyl-(1->4)-2,6-dideoxy-beta-D-ribo-hexopyranoside; digoxin anion; ChEBI 145795; reaction: 3 H+ + digoxin + 2 Fe(II)-[cytochrome c] <=> dihydrodigoxin + 2 Fe(III)-[cytochrome c] (rxn55275)
digitoxin (cpd38708): formula C41H64O13, charge 0; SMILES C[C@H]1O[C@@H](O[C@H]2[C@@H](O)C[C@H](O[C@H]3[C@@H](O)C[C@H](O[C@H]4CC[C@@]5(C)[C@H](CC[C@@H]6[C@@H]5CC[C@]5(C)[C@@H](C7=COC(=O)C7)CC[C@]65O)C4)O[C@@H]3C)O[C@@H]2C)C[C@H](O)[C@@H]1O; InChIKey YWDPUPHTOUQJBY-XUDUSOBPSA-N; synonyms digitoxin anion; ChEBI 145796; reaction: 3 H+ + digitoxin + 2 Fe(II)-[cytochrome c] <=> dihydrodigitoxin + 2 Fe(III)-[cytochrome c] (rxn55276)
digoxigenin (cpd38709): formula C23H34O5, charge 0; SMILES C[C@]12CC[C@H](O)C[C@H]1CC[C@@H]1[C@@H]2C[C@@H](O)[C@]2(C)[C@@H](C3=COC(=O)C3)CC[C@]12O; InChIKey HWMPMCTXFVNQNS-KCZCNTNESA-N; synonyms 3beta,12beta,14-trihydroxy-17beta-(5-oxo-2,5-dihydrofuran-2-id-3-yl)-5beta,14beta-androstane; digoxigenin anion; ChEBI 145797; reaction: 3 H+ + digoxigenin + 2 Fe(II)-[cytochrome c] <=> dihydrodigoxigenin + 2 Fe(III)-[cytochrome c] (rxn55277)
ouabain (cpd38710): formula C29H44O12, charge 0; SMILES C[C@@H]1O[C@@H](O[C@H]2C[C@@H](O)[C@]3(CO)[C@H]4[C@H](O)C[C@]5(C)[C@@H](C6=COC(=O)C6)CC[C@]5(O)[C@@H]4CC[C@]3(O)C2)[C@H](O)[C@H](O)[C@H]1O; InChIKey JETCYOMSBXLAOJ-HBYQJFLCSA-N; synonyms 1beta,5,11alpha,14,19-pentahydroxy-17beta-(5-oxo-2,5-dihydrofuran-2-id-3-yl)-5beta,14beta-androstan-3beta-yl 6-deoxy-alpha-L-mannopyranoside; ouabain anion; ChEBI 145798; reaction: 3 H+ + ouabain + 2 Fe(II)-[cytochrome c] <=> dihydroouabain + 2 Fe(III)-[cytochrome c] (rxn55278)
ouabagenin (cpd38711): formula C23H34O8, charge 0; SMILES C[C@]12C[C@@H](O)[C@H]3[C@@H](CC[C@]4(O)C[C@@H](O)C[C@@H](O)[C@]34CO)[C@@]1(O)CC[C@@H]2C1=COC(=O)C1; InChIKey NPQWMFYWTSHWJX-QOHCMMFCSA-N; synonyms 1beta,3beta,5,11alpha,14,19-hexahydroxy-17beta-(5-oxo-2,5-dihydrofuran-2-id-3-yl)-5beta,14beta-androstane; ouabagenin anion; ChEBI 145799; reaction: 3 H+ + ouabagenin + 2 Fe(II)-[cytochrome c] <=> dihydroouabagenin + 2 Fe(III)-[cytochrome c] (rxn55279)
5-hydroperoxy-(6E,8Z,11Z,14Z,17Z)-eicosapentaenoate (cpd38712): formula C20H29O4, charge -1; SMILES CC/C=C\C/C=C\C/C=C\C/C=C\C=C\C(CCCC(=O)[O-])OO; InChIKey NKXYOIJDQPQELO-FCWZHQICSA-M; synonyms (6E,8Z,11Z,14Z,17Z)-5-hydroperoxyeicosapentaenoate; (6E,8Z,11Z,14Z,17Z)-5-hydroperoxyicosapentaenoate; 5-HpEPE; 5-HpEPE(1-); MetaCyc 5-HpEPE; ChEBI 145815; reaction: O2 + Eicosapentaenoic acid => 5-hydroperoxy-(6E,8Z,11Z,14Z,17Z)-eicosapentaenoate (rxn55288)
7-hydroperoxy-(4Z,8E,10Z,13Z,16Z,19Z)-docosahexaenoate (cpd38713): formula C22H31O4, charge -1; SMILES CC/C=C\C/C=C\C/C=C\C/C=C\C=C\C(C/C=C\CCC(=O)[O-])OO; InChIKey IYPGULUSNSBANC-XJAVJPOHSA-M; synonyms 7-HpDHE(1-); ChEBI 145816; reaction: O2 + Docosahexaenoic acid => 7-hydroperoxy-(4Z,8E,10Z,13Z,16Z,19Z)-docosahexaenoate (rxn55289)
an L-amino acyl-L-seryl dipeptide residue (cpd38714): formula C5H8N2O3R3, charge 1; SMILES *[NH2+][C@@H](*)C(=O)N[C@@H](CO)C(*)=O; synonyms a [protein]-(L-amino acyl-L-serine); MetaCyc Protein-L-Amino-Acid-L-Serine; ChEBI 145819; reaction: ATP + an L-amino acyl-L-seryl dipeptide residue <=> ADP + Phosphate + H+ + (S,S)-2-(C-substituted-aminomethyl)-4-acyl-2-oxazoline residue (rxn60280)
an L-amino acyl-L-threonyl dipeptide residue (cpd38715): formula C6H10N2O3R3, charge 1; SMILES *[NH2+][C@@H](*)C(=O)N[C@H](C(*)=O)[C@@H](C)O; synonyms a [protein]-(L-amino acyl-L-threonine); MetaCyc Protein-L-Amino-Acid-L-Threonine; ChEBI 145820; reaction: ATP + an L-amino acyl-L-threonyl dipeptide residue <=> ADP + Phosphate + H+ + a [protein]-(S,S)-2-(C-substituted-aminomethyl)-4-acyl-5-methyl-2-oxazoline (rxn57346)
(S)-2-(C-substituted-aminomethyl)-4-acyl-1,3-oxazole residue (cpd38718): formula C5H4N2O2R3, charge 1; SMILES *[NH2+][C@@H](*)c1nc(C(*)=O)co1; synonyms 2-[(1S)-1-C-substituted-aminomethyl]-1,3-oxazole-4-acyl residue; a [protein]-(S)-2-(C-substituted-aminomethyl)-4-acyl-1,3-oxazole; a [protein]-oxazole; MetaCyc Protein-Oxazole; ChEBI 145823; reaction: O2 + (S,S)-2-(C-substituted-aminomethyl)-4-acyl-2-oxazoline residue <=> H2O2 + (S)-2-(C-substituted-aminomethyl)-4-acyl-1,3-oxazole residue (rxn59105)
(S)-2-(C-substituted-aminomethyl)-4-acyl-1,3-thiazole residue (cpd38720): formula C5H4N2OR3S, charge 1; SMILES *[NH2+][C@@H](*)c1nc(C(*)=O)cs1; synonyms 2-[(1S)-1-C-substituted-aminomethyl]-1,3-thiazole-4-acyl residue; a [protein]-(S)-2-(C-substituted-aminomethyl)-4-acyl-1,3-thiazole; a [protein]-thiazole; MetaCyc Protein-Thiazole; ChEBI 145825; reaction: O2 + (1S,4R)-2-(C-substituted-aminomethyl)-4-acyl-2-thiazoline residue <=> H2O2 + (S)-2-(C-substituted-aminomethyl)-4-acyl-1,3-thiazole residue (rxn57169)